Pathway figure: SIRT5 inhibition impairs mitochondrial metabolism and enhances Venetoclax-induced elimination of AML cells
Paper: SIRT5 inhibition impairs mitochondrial metabolism and enhances venetoclax-induced elimination of acute myeloid leukemia cells. Moran Wang, et al. Leukemia. 2025 Jun 30;39(8). PMC12310510, F6

Caption: SIRT5 desuccinylates HADHA, enhances its enzymatic activity, and promotes fatty acid oxidation (FAO). Inhibition of SIRT5 disrupts mitochondrial structure, increases mitochondrial reactive oxygen species (ROS), and decreases intracellular glutathione (GSH) and ATP levels, impairing FAO. Venetoclax induces ROS accumulation and reduces GSH and ATP levels in AML cells, leading to cell death, while residual cells exhibit increased reliance on the FAO pathway. When combined, the two agents act together to impair mitochondrial integrity, suppresses ATP production, accelerates GSH depletion, exacerbates oxidative stress, promotes MCL-1 degradation, and enhances cell death
